Regulon: ArsR regulon
Organism: Prochlorococcus marinus str. MIT 9313
Source: RegPrecise 3
Regulator type: Transcription factor
Regulation mode: repressor
Size: 1 genes in 1 operons
Method: comparative genomics reconstruction; positions are relative to the first gene's start codon
Biological process: Arsenic resistance
Effector: Arsenite
Regulator family: ArsR
Regulator locus tag: PMT1001
Regulog: ArsR - Cyanobacteria

Regulated operons:
- arsR. Sites: ATCAAAATATCTTGAT at -94 (score 5.2); ATCAACCATAGTCGAT at -76 (score 4.3). Genes: arsR (PMT1001): Arsenic stress response regulator, ArsR family.
